# PSAT1, phospholipid sterol acyl transferase 1 (Arabidopsis thaliana)

Lipid-related gene in the LIPID MAPS Proteome Database (LMP010896). Gene ID 839335. UniProt Q4VCM1.

Synonyms: ATPSAT1; F21M11.5; F21M11_5; phospholipid sterol acyl transferase 1; PSAT1
Alternate names: phospholipid sterol acyl transferase 1
EC Number: 2.3.1.-
Disruption Phenotype: Early leaf senescence. Strong reduction in total sterol esters content in leaves and seeds. No change in flowers. {ECO:0000269 PubMed:16020547, ECO:0000269 PubMed:19923239}.
Function: Involved in lipid catabolism. Essential for sterol esters biosynthesis in leaves and seeds, but not in flowers. Plays a role in controlling the free sterol content of leaves. Catalyzes the transacylation of acyl groups from phospholipids to a variety of different sterols. Prefers phosphatidylethanolamine over phosphatidylcholine as an acyl donor. Not active toward neutral lipids. Highly specific for position sn-2, which in plant lipids is essentially devoid of saturated acyl groups. Broad sterol specificity (cholesterol > campesterol > sitosterol > stigmasterol), but no activity with lupeol or beta-amyrin. {ECO:0000269 PubMed:16020547, ECO:0000269 PubMed:19923239}.
Induction: By senescence. {ECO:0000269 PubMed:19923239}.
Similarity: Belongs to the AB hydrolase superfamily. Lipase family. {ECO:0000305}.
Subcellular Location: Microsome membrane {ECO:0000269 PubMed:16020547}; Single-pass type II membrane protein {ECO:0000269 PubMed:16020547}.
BioCyc pathways: triacylglycerol biosynthesis
GO function: phosphatidate-sterol O-acyltransferase activity (IDA); phosphatidylcholine-sterol O-acyltransferase activity (IDA); phosphatidylethanolamine-sterol O-acyltransferase activity (IDA)
GO process: leaf senescence (IMP); sterol catabolic process (IMP); sterol esterification (IDA)
GO component: endoplasmic reticulum (IEA); integral component of membrane (IEA); intracellular membrane-bounded organelle (IDA)
Domains: Alpha/Beta hydrolase fold; Lecithin:cholesterol/phospholipid:diacylglycerol acyltransferase